Organism: Homo sapiens

Regulation collected from pathway and interaction resources:
- HIF1A (Hypoxia-inducible factor 1-alpha) regulates transcription of [this gene product] [HTRIdb; PMID 19828020]

Intercellular roles and location: intracellular

Target: RSPH9
Identifier: Q9H1X1
Protein name: Radial spoke head protein 9 homolog